MNXR205073: reaction in the MetaNetX namespace

Reaction: 10,13,16-Docosatrienoic acid [side 1] = 10,13,16-Docosatrienoic acid [side 2]
Mass and charge balanced. Transport between compartments.
Compounds:
- 10,13,16-Docosatrienoic acid (MNXM816376; lipidmapsM:LMFA04000090), C22H38O2, charge 0, SMILES CCCCCC=CCC=CCC=CCCCCCCCCC(=O)O

The same reaction in each source database:
- VMH HMR_0436: 10Z,13Z,16Z-Docosatriynoic Acid [extracellular] => 10Z,13Z,16Z-Docosatriynoic Acid [cytosol]
- VMH HMR_9754: 10Z,13Z,16Z-Docosatriynoic Acid [lysosome] => 10Z,13Z,16Z-Docosatriynoic Acid [cytosol]
